PAU24 (SGD:S000000505)
GO-CAM causal activity model. Organism: Saccharomyces cerevisiae S288C.

Annotated activities:
- PAU24 has no recorded molecular function [no data found: GO_REF:0000015]
- PAU24 has no recorded biological process [no data found: GO_REF:0000015]
Other statements:
- PAU24 (located in fungal-type cell wall) [sequence similarity: PMID 11292809]